Phosphoglycolate phosphatase (gene PGP, UniProt Q2T9S4, BMDBP00090)

Organism: Bos taurus
Type: enzyme
EC: 3.1.3.18, 3.1.3.48, 3.1.3.21
General function: Carbohydrate transport and metabolism
Specific function: Glycerol-3-phosphate phosphatase hydrolyzing glycerol-3-phosphate into glycerol. Thereby, regulates the cellular levels of glycerol-3-phosphate a metabolic intermediate of glucose, lipid and energy metabolism. Was also shown to have a 2-phosphoglycolate phosphatase activity and a tyrosine-protein phosphatase activity. However, their physiological relevance is unclear. In vitro, has also a phosphatase activity toward ADP, ATP, GDP and GTP.

Associated metabolites
Glycolic acid; Phosphoglycolic acid